Causal activity model. Organism: Mus musculus.

1. activity of Itih5 [mutant phenotype: PMID 39198923]
   is causally upstream of or within step 2 (interleukin-6 production) [mutant phenotype: PMID 39198923]

2. interleukin-6 production
   occurs in: stem cell [PMID 39198923]; adipose tissue [PMID 39198923]

3. activity of Itih5 [mutant phenotype: PMID 39198923]
   is causally upstream of or within adipose tissue development [mutant phenotype: PMID 39198923]

4. activity of Itih5 [mutant phenotype: PMID 39198923]
   is causally upstream of or within step 5 (cell population proliferation) [mutant phenotype: PMID 39198923]

5. cell population proliferation
   occurs in: adipose tissue [PMID 39198923]; stem cell [PMID 39198923]

6. activity of Itih5 [mutant phenotype: PMID 39198923]
   is causally upstream of or within step 7 (cell differentiation) [mutant phenotype: PMID 39198923]

7. cell differentiation
   occurs in: adipose tissue [PMID 39198923]; stem cell [PMID 39198923]

8. activity of Itih5 [mutant phenotype: PMID 39198923]
   is causally upstream of or within step 9 (inflammatory response) [mutant phenotype: PMID 39198923]

9. inflammatory response
   occurs in: adipose tissue [PMID 39198923]; stem cell [PMID 39198923]

10. activity of Itih5 [mutant phenotype: PMID 39198923]
   is causally upstream of or within step 11 (monocyte chemotactic protein-1 production) [mutant phenotype: PMID 39198923]

11. monocyte chemotactic protein-1 production
   occurs in: adipose tissue [PMID 39198923]; stem cell [PMID 39198923]

Gene products: Itih5

Model: Itih5 mouse PMID:39198923